MNXR194682: reaction in the MetaNetX namespace

Reaction: reduced [NADPH--hemoprotein reductase] (MNXM1090405) + dodecanoate (MNXM402) + O2 (MNXM735438) = oxidized [NADPH--hemoprotein reductase] (MNXM1090406) + 8-hydroxydodecanoate (MNXM1128776) + H2O (WATER)
Not balanced or not checked.
Compounds:
- reduced [NADPH--hemoprotein reductase] (MNXM1090405; rheaG:11964)
- dodecanoate (MNXM402; chebi:18262), C12H23O2, charge -1, SMILES CCCCCCCCCCCC(=O)[O-]
- O2 (MNXM735438; chebi:15379), O2, charge 0, SMILES O=O
- oxidized [NADPH--hemoprotein reductase] (MNXM1090406; rheaG:11965)
- 8-hydroxydodecanoate (MNXM1128776; chebi:167541), C12H23O3, charge -1, SMILES CCCCC(O)CCCCCCC(=O)[O-]
- H2O (WATER; mnx:WATER), H2O, charge 0, SMILES [H]O[H]

The same reaction in each source database:
- Rhea 66888: dodecanoate + reduced [NADPH--hemoprotein reductase] + O2 = 8-hydroxydodecanoate + oxidized [NADPH--hemoprotein reductase] + H2O + H(+)
